Relations between molecules in a Homo sapiens pathway from PANTHER.
These relations were computed from reaction records, so a cited paper may support only one of the underlying steps.

phosphate ion is consumed under control of ATP5F1B, ATP5F1C.
NADH is used to produce NAD(+), hydron.
succinate salt is used to produce fumarate(2-).
Found in complexes with one another: ATP5F1B, ATP5F1C [PMID 12110673, 14681455, 25938092, 26297831].

Genes (2): ATP5F1B, ATP5F1C
Small molecules (6): NAD(+); NADH; fumarate(2-); hydron; phosphate ion; succinate salt

Pathway: ATP synthesis